activated thrombin:thrombomodulin (activated thrombin:thrombomodulin [plasma membrane])
Signalling relations curated in SPIKE. Organism: Homo sapiens.
Generated from Reactome activated_thrombin_thrombomodulin__plasma_membrane_1

Complex with members: THBD, F2